Organism: Homo sapiens

Regulation collected from pathway and interaction resources:
- AR (Androgen receptor) regulates transcription of [this gene product] [HTRIdb; PMID 20610535]
- FOXP3 (Forkhead box protein P3) regulates transcription of [this gene product] [HTRIdb; PMID 20554955]
- STAT6 (Signal transducer and activator of transcription 6) regulates transcription of [this gene product] [PAZAR; PMID 21828071]
- hsa-miR-15a-5p targets the mRNA of [this gene product] [miRecords; PMID 18362358]
- hsa-miR-16 targets the mRNA of [this gene product] [miRecords; PMID 18362358]

Intercellular roles and location: intracellular, transmembrane, transmembrane predicted

Target: DIPK1A
Identifier: Q5T7M9
Protein name: Divergent protein kinase domain 1A